ADP-L-glycero-beta-D-manno-heptose biosynthesis in Campylobacter jejuni subsp. jejuni serotype O:6 (strain 81116 / NCTC 11828)

Class: Nucleotide-sugar biosynthesis

Sub-pathway: ADP-L-glycero-beta-D-manno-heptose from D-glycero-beta-D-manno-heptose 7-phosphate
Step 1 of 4: Bifunctional protein HldE, gene hldE (C8J_1096), UniProt A8FMK8, EC 2.7.1.167, 2.7.7.70
  D-glycero-beta-D-manno-heptose 7-phosphate + ATP = D-glycero-beta-D-manno-heptose 1,7-bisphosphate + ADP + H(+) [RHEA:27473]
  D-glycero-beta-D-manno-heptose 1-phosphate + ATP + H(+) = ADP-D-glycero-beta-D-manno-heptose + diphosphate [RHEA:27465]
  Function: Catalyzes the phosphorylation of D-glycero-D-manno-heptose 7-phosphate at the C-1 position to selectively form D-glycero-beta-D-manno-heptose-1,7-bisphosphate.
  Function: Catalyzes the ADP transfer from ATP to D-glycero-beta-D-manno-heptose 1-phosphate, yielding ADP-D-glycero-beta-D-manno-heptose.
  Evidence for the pathway: by sequence model
Step 3 of 4: Bifunctional protein HldE, gene hldE (C8J_1096), UniProt A8FMK8, EC 2.7.1.167, 2.7.7.70
  D-glycero-beta-D-manno-heptose 7-phosphate + ATP = D-glycero-beta-D-manno-heptose 1,7-bisphosphate + ADP + H(+) [RHEA:27473]
  D-glycero-beta-D-manno-heptose 1-phosphate + ATP + H(+) = ADP-D-glycero-beta-D-manno-heptose + diphosphate [RHEA:27465]
  Evidence for the pathway: by sequence model
